Tartrate-resistant acid phosphatase type 5 (gene ACP5, UniProt P13686, HMDBP00097, locus 19p13.2); also called TR-AP, Tartrate-resistant acid ATPase, TrATPase, Type 5 acid phosphatase

Organism: Homo sapiens
EC: 3.1.3.2
Location: Lysosome
General function: Involved in hydrolase activity
Specific function: Involved in osteopontin/bone sialoprotein dephosphorylation. Its expression seems to increase in certain pathological states such as Gaucher and Hodgkin diseases, the hairy cell, the B-cell, and the T-cell leukemias.
Domains: Metallophos (PF00149)

Reactions:
A phosphate monoester + Water = an alcohol + Phosphate (experimental data)
reaction R00548 (experimental data)

Pathways:
Lysosome (map04142); Osteoclast differentiation (map04380); Rheumatoid arthritis (map05323); Riboflavin metabolism (map00740)

Associated metabolites:
Fe2+; Phosphate; Riboflavin; Tartaric acid; 4-Nitrophenol; Flavin mononucleotide; Water; Propyl alcohol; 1-Butanol; Isobutanol; 1-Pentanol; 1-Hexanol; Isopropyl alcohol (PMID 10592235)

Gene Ontology:
Biological process: negative regulation of interleukin-1 beta production; riboflavin metabolic process; negative regulation of inflammatory response; response to lipopolysaccharide; negative regulation of nitric oxide biosynthetic process; response to cytokine stimulus; negative regulation of tumor necrosis factor production; bone resorption; bone morphogenesis; negative regulation of interleukin-12 production; defense response to Gram-positive bacterium; negative regulation of superoxide anion generation
Cellular component: integral to membrane; lysosome; cytosol
Function: catalytic activity; hydrolase activity
Molecular function: ferrous iron binding; ferric iron binding; acid phosphatase activity

References:
PMID 14702039, PMID 15489334, PMID 2909539, PMID 2338077, PMID 8359686, PMID 2775236, PMID 1477968, PMID 2610679, PMID 2334436, PMID 1872798, PMID 15993892